Receptor: Dh44-R2
Organism: Drosophila melanogaster

Ligands in cell-cell communication lists:
- Dh44: listed by FlyPhoneDB, FlyPhoneDB2; other; high rank; annotation
- Galphas (G protein alpha s subunit): listed by FlyPhoneDB2; other; moderate rank; prediction